MNXR103882: RE3343

Reaction: 3-oxo-10(S)-hydroxy-octadeca-6E,8E,12Z-trienoyl-CoA + H2O = H(+) + CoA + 3-oxo-10(S)-hydroxy-octadeca-6E,8E,12Z-trienoate
Mass and charge balanced.
Compounds:
- 3-oxo-10(S)-hydroxy-octadeca-6E,8E,12Z-trienoyl-CoA (MNXM162903; biggM:CE5337), C39H58N7O19P3S, charge -4, SMILES CCCCC/C=C\C[C@H](O)C=C/C=C/CCC(=O)CC(=O)SCCNC(=O)CCNC(=O)C(O)C(C)(C)COP(=O)([O-])OP(=O)([O-])OCC1O[C@H](N2C=NC3=C2N=CN=C3N)C(O)C1OP(=O)([O-])[O-]
- H2O (WATER; mnx:WATER), H2O, charge 0, SMILES [H]O[H]
- H(+) (MNXM1; mnx:PROTON), H, charge 1, SMILES [H+]
- CoA (MNXM727276; chebi:57287), C21H32N7O16P3S, charge -4, SMILES CC(C)(COP(=O)([O-])OP(=O)([O-])OC[C@H]1O[C@@H](N2C=NC3=C2N=CN=C3N)[C@H](O)[C@@H]1OP(=O)([O-])[O-])[C@@H](O)C(=O)NCCC(=O)NCCS
- 3-oxo-10(S)-hydroxy-octadeca-6E,8E,12Z-trienoate (MNXM728925; biggM:CE5319), C18H27O4, charge -1, SMILES CCCCC/C=C\C[C@H](O)/C=C/C=C/CCC(=O)CC(=O)[O-]

The same reaction in each source database:
- BiGG RE3343C (RE3343): Coenzyme A + H+ + 3-oxo-10(S)-hydroxy-octadeca-6E,8E,12Z-trienoate = H2O H2O + 3-oxo-10(S)-hydroxy-octadeca-6E,8E,12Z-trienoyl-CoA
- BiGG RE3343M (RE3343): Coenzyme A + H+ + 3-oxo-10(S)-hydroxy-octadeca-6E,8E,12Z-trienoate = H2O H2O + 3-oxo-10(S)-hydroxy-octadeca-6E,8E,12Z-trienoyl-CoA
- BiGG RE3343X (RE3343): Coenzyme A + H+ + 3-oxo-10(S)-hydroxy-octadeca-6E,8E,12Z-trienoate = H2O H2O + 3-oxo-10(S)-hydroxy-octadeca-6E,8E,12Z-trienoyl-CoA
